Curated chemical-gene interactions, Comparative Toxicogenomics Database (part 2 of 2)
Organism: Gallus gallus

- [the compound results in increased abundance of Cadmium] which results in increased expression of PARP1 mRNA (PMID 37831247)
- [the compound results in increased abundance of Cadmium] which results in increased expression of PARP1 protein (PMID 37831247)
- necrostatin-1 inhibits the reaction [[the compound results in increased abundance of Cadmium] which results in increased expression of PARP1 mRNA] (PMID 37831247)
- necrostatin-1 inhibits the reaction [[the compound results in increased abundance of Cadmium] which results in increased expression of PARP1 protein] (PMID 37831247)
- Sodium Selenite inhibits the reaction [[the compound results in increased abundance of Cadmium] which results in increased expression of PARP1 mRNA] (PMID 37831247)
- Sodium Selenite inhibits the reaction [[the compound results in increased abundance of Cadmium] which results in increased expression of PARP1 protein] (PMID 37831247)
- Selenium analog inhibits the reaction [the compound results in increased expression of PINK1 protein] (PMID 37860879)
- [the compound co-treated with Sodium Selenite] affects the expression of PTGS2 mRNA (PMID 25937150)
- 4-phenylbutyric acid inhibits the reaction [[the compound results in increased abundance of Cadmium] which results in increased expression of RIPK1 mRNA] (PMID 37831247)
- 4-phenylbutyric acid inhibits the reaction [[the compound results in increased abundance of Cadmium] which results in increased expression of RIPK1 protein] (PMID 37831247)
- [the compound results in increased abundance of Cadmium] which results in increased expression of RIPK1 mRNA (PMID 37831247)
- [the compound results in increased abundance of Cadmium] which results in increased expression of RIPK1 protein (PMID 37831247)
- necrostatin-1 inhibits the reaction [[the compound results in increased abundance of Cadmium] which results in increased expression of RIPK1 mRNA] (PMID 37831247)
- necrostatin-1 inhibits the reaction [[the compound results in increased abundance of Cadmium] which results in increased expression of RIPK1 protein] (PMID 37831247)
- Sodium Selenite inhibits the reaction [[the compound results in increased abundance of Cadmium] which results in increased expression of RIPK1 mRNA] (PMID 37831247)
- Sodium Selenite inhibits the reaction [[the compound results in increased abundance of Cadmium] which results in increased expression of RIPK1 protein] (PMID 37831247)
- 4-phenylbutyric acid inhibits the reaction [[the compound results in increased abundance of Cadmium] which results in increased expression of RIPK3 mRNA] (PMID 37831247)
- 4-phenylbutyric acid inhibits the reaction [[the compound results in increased abundance of Cadmium] which results in increased expression of RIPK3 protein] (PMID 37831247)
- [the compound results in increased abundance of Cadmium] which results in increased expression of RIPK3 mRNA (PMID 37831247)
- [the compound results in increased abundance of Cadmium] which results in increased expression of RIPK3 protein (PMID 37831247)
- necrostatin-1 inhibits the reaction [[the compound results in increased abundance of Cadmium] which results in increased expression of RIPK3 mRNA] (PMID 37831247)
- necrostatin-1 inhibits the reaction [[the compound results in increased abundance of Cadmium] which results in increased expression of RIPK3 protein] (PMID 37831247)
- Sodium Selenite inhibits the reaction [[the compound results in increased abundance of Cadmium] which results in increased expression of RIPK3 mRNA] (PMID 37831247)
- Sodium Selenite inhibits the reaction [[the compound results in increased abundance of Cadmium] which results in increased expression of RIPK3 protein] (PMID 37831247)
- Selenium analog inhibits the reaction [the compound results in increased expression of SQSTM1 mRNA] (PMID 37860879)
- Selenium analog inhibits the reaction [the compound results in increased expression of SQSTM1 protein] (PMID 37860879)
- [the compound co-treated with Sodium Selenite] affects the expression of TNF mRNA (PMID 25937150)
- 4-phenylbutyric acid inhibits the reaction [[the compound results in increased abundance of Cadmium] which results in increased expression of TNFRSF1A mRNA] (PMID 37831247)
- 4-phenylbutyric acid inhibits the reaction [[the compound results in increased abundance of Cadmium] which results in increased expression of TNFRSF1A protein] (PMID 37831247)
- [the compound results in increased abundance of Cadmium] which results in increased expression of TNFRSF1A mRNA (PMID 37831247)
- [the compound results in increased abundance of Cadmium] which results in increased expression of TNFRSF1A protein (PMID 37831247)
- necrostatin-1 inhibits the reaction [[the compound results in increased abundance of Cadmium] which results in increased expression of TNFRSF1A mRNA] (PMID 37831247)
- necrostatin-1 inhibits the reaction [[the compound results in increased abundance of Cadmium] which results in increased expression of TNFRSF1A protein] (PMID 37831247)
- Sodium Selenite inhibits the reaction [[the compound results in increased abundance of Cadmium] which results in decreased expression of TNFRSF1A mRNA] (PMID 37831247)
- Sodium Selenite inhibits the reaction [[the compound results in increased abundance of Cadmium] which results in increased expression of TNFRSF1A protein] (PMID 37831247)
- [the compound results in increased abundance of Cadmium] which results in increased expression of TP53 mRNA (PMID 36435000)
- Selenium inhibits the reaction [the compound results in increased expression of TP53 mRNA] (PMID 25035189)
- [Sodium Selenite results in increased abundance of Selenium] inhibits the reaction [[the compound results in increased abundance of Cadmium] which results in increased expression of TP53 mRNA] (PMID 36435000)
- Quercetin inhibits the reaction [the compound results in decreased expression of XIAP mRNA] (PMID 21262342)

Effects on cell and tissue processes:
- [the compound results in increased abundance of Cadmium] which affects amino acid metabolic process, in Ovum (PMID 36435000)
- [[the compound results in increased abundance of Cadmium] which affects amino acid metabolic process] which results in decreased abundance of Cysteine, in Ovum (PMID 36435000)
- [[the compound results in increased abundance of Cadmium] which affects amino acid metabolic process] which results in decreased abundance of Histidine, in Ovum (PMID 36435000)
- [[the compound results in increased abundance of Cadmium] which affects amino acid metabolic process] which results in increased abundance of Isoleucine, in Ovum (PMID 36435000)
- albicanol inhibits the reaction [[the compound results in increased abundance of Cadmium] which results in increased apoptotic process], in Liver, Cell Line, Tumor (PMID 33502412)
- [the compound results in increased abundance of Cadmium] which results in increased apoptotic process, in Liver, Cell Line, Tumor (PMID 33502412)
- the compound results in increased apoptotic process (PMID 24839000)
- the compound results in increased apoptotic process, in Spleen, Lymphocytes (PMID 25035189)
- the compound results in increased apoptotic process, in Spleen, Lymphocytes, Cells, Cultured (PMID 25035189)
- Selenium inhibits the reaction [the compound results in increased apoptotic process], in Spleen, Lymphocytes, Cells, Cultured (PMID 25035189)
- Sodium Selenite inhibits the reaction [the compound results in increased apoptotic process] (PMID 24839000)
- [[the compound co-treated with Cadmium] affects cadmium ion homeostasis] which results in increased abundance of Cadmium, in Embryo, Nonmammalian, Egg Yolk (PMID 35753640)
- [[[the compound co-treated with Cadmium] affects cadmium ion homeostasis] which results in increased abundance of Cadmium] which results in decreased abundance of Zinc, in Embryo, Nonmammalian, Egg Yolk (PMID 35753640)
- [the compound results in increased abundance of Cadmium] which affects cadmium ion homeostasis, in Embryo, Nonmammalian, Egg Yolk (PMID 35753640)
- the compound affects calcium ion homeostasis, in Spleen, Lymphocytes, Cells, Cultured (PMID 25035189)
- Selenium inhibits the reaction [the compound affects calcium ion homeostasis], in Spleen, Lymphocytes, Cells, Cultured (PMID 25035189)
- [the compound results in increased abundance of Cadmium] which results in increased cell population proliferation, in Embryo, Nonmammalian, Heart Ventricles, Myocytes, Cardiac (PMID 35753640)
- albicanol inhibits the reaction [[the compound results in increased abundance of Cadmium] which results in decreased cellular metabolic process], in Liver, Cell Line, Tumor (PMID 33502412)
- [the compound results in increased abundance of Cadmium] which results in decreased cellular metabolic process, in Liver, Cell Line, Tumor (PMID 33502412)
- albicanol inhibits the reaction [[[the compound results in increased abundance of Cadmium] which results in increased detection of oxidative stress] which results in increased abundance of Nitric Oxide], in Liver, Cell Line, Tumor (PMID 33502412)
- [the compound results in increased abundance of Cadmium] which results in increased detection of oxidative stress, in Liver, Cell Line, Tumor (PMID 33502412)
- [[the compound results in increased abundance of Cadmium] which results in increased detection of oxidative stress] which results in increased abundance of Nitric Oxide, in Liver, Cell Line, Tumor (PMID 33502412)
- [the compound results in increased abundance of Cadmium] which affects eggshell formation (PMID 36435000)
- [Sodium Selenite results in increased abundance of Selenium] inhibits the reaction [[the compound results in increased abundance of Cadmium] which affects eggshell formation] (PMID 36435000)
- [the compound results in increased abundance of Cadmium] which affects feeding behavior (PMID 36435000)
- [Sodium Selenite results in increased abundance of Selenium] inhibits the reaction [[the compound results in increased abundance of Cadmium] which affects feeding behavior] (PMID 36435000)
- the compound results in decreased glutathione peroxidase activity, in Spleen, Lymphocytes, Cells, Cultured (PMID 25035189)
- [the compound results in increased abundance of Cadmium] which results in decreased glutathione peroxidase activity, in Serum (PMID 36435000)
- [the compound results in increased abundance of Cadmium] which results in decreased glutathione peroxidase activity, in Ovum (PMID 36435000)
- Selenium inhibits the reaction [the compound results in decreased glutathione peroxidase activity], in Spleen, Lymphocytes, Cells, Cultured (PMID 25035189)
- [Sodium Selenite results in increased abundance of Selenium] affects the reaction [[the compound results in increased abundance of Cadmium] which results in decreased glutathione peroxidase activity], in Serum (PMID 36435000)
- [Sodium Selenite results in increased abundance of Selenium] inhibits the reaction [[the compound results in increased abundance of Cadmium] which results in decreased glutathione peroxidase activity], in Ovum (PMID 36435000)
- the compound results in decreased glutathione transferase activity, in Kidney (PMID 34902763)
- [the compound results in increased abundance of Cadmium] which results in increased hydrogen peroxide metabolic process, in Serum (PMID 36435000)
- [[the compound results in increased abundance of Cadmium] which results in increased hydrogen peroxide metabolic process] which results in increased abundance of Hydrogen Peroxide, in Serum (PMID 36435000)
- [Sodium Selenite results in increased abundance of Selenium] inhibits the reaction [[[the compound results in increased abundance of Cadmium] which results in increased hydrogen peroxide metabolic process] which results in increased abundance of Hydrogen Peroxide], in Serum (PMID 36435000)
- [the compound results in increased abundance of Cadmium] which results in increased lipid oxidation, in Serum (PMID 36435000)
- [the compound results in increased abundance of Cadmium] which results in increased lipid oxidation, in Ovum (PMID 36435000)
- [the compound results in increased abundance of Cadmium] which results in increased lipid oxidation, in Testis, Leydig Cells, Cells, Cultured (PMID 37831247)
- [[the compound results in increased abundance of Cadmium] which results in increased lipid oxidation] which results in increased abundance of Malondialdehyde, in Serum (PMID 36435000)
- [[the compound results in increased abundance of Cadmium] which results in increased lipid oxidation] which results in increased abundance of Malondialdehyde, in Ovum (PMID 36435000)
- Sodium Selenite inhibits the reaction [[the compound results in increased abundance of Cadmium] which results in increased lipid oxidation], in Testis, Leydig Cells, Cells, Cultured (PMID 37831247)
- [Sodium Selenite results in increased abundance of Selenium] affects the reaction [[[the compound results in increased abundance of Cadmium] which results in increased lipid oxidation] which results in increased abundance of Malondialdehyde], in Ovum (PMID 36435000)
- [the compound results in increased abundance of Cadmium] which results in increased negative regulation of glutathione biosynthetic process, in Testis, Leydig Cells, Cells, Cultured (PMID 37831247)
- Sodium Selenite inhibits the reaction [[the compound results in increased abundance of Cadmium] which results in increased negative regulation of glutathione biosynthetic process], in Testis, Leydig Cells, Cells, Cultured (PMID 37831247)
- [the compound results in increased abundance of Cadmium] which results in increased negative regulation of glutathione peroxidase activity, in Testis, Leydig Cells, Cells, Cultured (PMID 37831247)
- the compound results in increased negative regulation of glutathione peroxidase activity, in Kidney (PMID 34902763)
- Sodium Selenite inhibits the reaction [[the compound results in increased abundance of Cadmium] which results in increased negative regulation of glutathione peroxidase activity], in Testis, Leydig Cells, Cells, Cultured (PMID 37831247)
- [the compound results in increased abundance of Cadmium] which results in increased negative regulation of superoxide dismutase activity, in Testis, Leydig Cells, Cells, Cultured (PMID 37831247)
- Sodium Selenite inhibits the reaction [[the compound results in increased abundance of Cadmium] which results in increased negative regulation of superoxide dismutase activity], in Testis, Leydig Cells, Cells, Cultured (PMID 37831247)
- [the compound co-treated with Sodium Selenite] affects nitric oxide biosynthetic process, in Spleen, Lymphocytes (PMID 25937150)
- the compound results in increased nitric oxide biosynthetic process (PMID 24839000)
- the compound results in increased nitric oxide biosynthetic process, in Spleen, Lymphocytes (PMID 25937150)
- Sodium Selenite inhibits the reaction [the compound results in increased nitric oxide biosynthetic process] (PMID 24839000)
- [the compound results in increased abundance of Cadmium] which results in increased nitric oxide metabolic process, in Serum (PMID 36435000)
- [[the compound results in increased abundance of Cadmium] which results in increased nitric oxide metabolic process] which results in increased abundance of Nitric Oxide, in Serum (PMID 36435000)
- the compound promotes the reaction [ferric nitrilotriacetate inhibits the reaction [Glutethimide results in increased oxidative demethylation]], in Hepatocytes, Cells, Cultured (PMID 2759551)
- the compound promotes the reaction [ferric nitrilotriacetate inhibits the reaction [[Glutethimide results in increased oxidative demethylation] which results in increased chemical synthesis of Formaldehyde]], in Hepatocytes, Cells, Cultured (PMID 2759551)
- [the compound results in increased abundance of Cadmium] which results in decreased parturition, in Ovum (PMID 36435000)
- [Sodium Selenite results in increased abundance of Selenium] inhibits the reaction [[the compound results in increased abundance of Cadmium] which results in decreased parturition], in Ovum (PMID 36435000)
- [the compound co-treated with ferric nitrilotriacetate co-treated with Glutethimide] results in increased porphyrin-containing compound biosynthetic process, in Hepatocytes, Cells, Cultured (PMID 2759551)
- [[the compound co-treated with ferric nitrilotriacetate co-treated with Glutethimide] results in increased porphyrin-containing compound biosynthetic process] which results in increased abundance of Protoporphyrins, in Hepatocytes, Cells, Cultured (PMID 2759551)
- the compound inhibits the reaction [ferric nitrilotriacetate promotes the reaction [Glutethimide results in increased porphyrin-containing compound biosynthetic process]], in Hepatocytes, Cells, Cultured (PMID 2759551)
- the compound inhibits the reaction [ferric nitrilotriacetate promotes the reaction [[Glutethimide results in increased porphyrin-containing compound biosynthetic process] which results in increased abundance of Coproporphyrins]], in Hepatocytes, Cells, Cultured (PMID 2759551)
- the compound inhibits the reaction [ferric nitrilotriacetate promotes the reaction [[Glutethimide results in increased porphyrin-containing compound biosynthetic process] which results in increased abundance of Uroporphyrins]], in Hepatocytes, Cells, Cultured (PMID 2759551)
- the compound inhibits the reaction [Glutethimide results in increased porphyrin-containing compound biosynthetic process], in Hepatocytes, Cells, Cultured (PMID 2759551)
- the compound inhibits the reaction [[Glutethimide results in increased porphyrin-containing compound biosynthetic process] which results in increased abundance of Uroporphyrins], in Hepatocytes, Cells, Cultured (PMID 2759551)
- the compound results in increased porphyrin-containing compound biosynthetic process, in Hepatocytes, Cells, Cultured (PMID 2759551)
- [the compound results in increased porphyrin-containing compound biosynthetic process] which results in decreased abundance of Protoporphyrins, in Hepatocytes, Cells, Cultured (PMID 2759551)
- [the compound results in increased porphyrin-containing compound biosynthetic process] which results in increased abundance of Uroporphyrins, in Hepatocytes, Cells, Cultured (PMID 2759551)
- the compound promotes the reaction [PTK2 protein results in increased positive regulation of anoikis], in Kidney (PMID 34902763)
- the compound results in increased positive regulation of anoikis, in Kidney (PMID 34902763)
- [the compound results in increased abundance of Cadmium] which results in increased positive regulation of programmed necrotic cell death, in Testis, Leydig Cells, Cells, Cultured (PMID 37831247)
- Sodium Selenite inhibits the reaction [[the compound results in increased abundance of Cadmium] which results in increased positive regulation of programmed necrotic cell death], in Testis, Leydig Cells, Cells, Cultured (PMID 37831247)
- [the compound results in increased abundance of Cadmium] which results in increased positive regulation of reactive oxygen species biosynthetic process, in Testis, Leydig Cells, Cells, Cultured (PMID 37831247)
- Sodium Selenite inhibits the reaction [[the compound results in increased abundance of Cadmium] which results in increased positive regulation of reactive oxygen species biosynthetic process], in Testis, Leydig Cells, Cells, Cultured (PMID 37831247)
- [the compound results in increased abundance of Cadmium] which results in increased positive regulation of response to endoplasmic reticulum stress, in Testis, Leydig Cells, Cells, Cultured (PMID 37831247)
- Sodium Selenite inhibits the reaction [[the compound results in increased abundance of Cadmium] which results in increased positive regulation of response to endoplasmic reticulum stress], in Testis, Leydig Cells, Cells, Cultured (PMID 37831247)
- the compound results in increased reactive oxygen species metabolic process, in Spleen, Lymphocytes, Cells, Cultured (PMID 25035189)
- Selenium inhibits the reaction [the compound results in increased reactive oxygen species metabolic process], in Spleen, Lymphocytes, Cells, Cultured (PMID 25035189)
- the compound affects regulation of mitochondrial membrane potential, in Spleen, Lymphocytes, Cells, Cultured (PMID 25035189)
- Selenium inhibits the reaction [the compound affects regulation of mitochondrial membrane potential], in Spleen, Lymphocytes, Cells, Cultured (PMID 25035189)
- the compound results in decreased superoxide dismutase activity, in Spleen, Lymphocytes, Cells, Cultured (PMID 25035189)
- [the compound results in increased abundance of Cadmium] which results in decreased superoxide dismutase activity, in Serum (PMID 36435000)
- Selenium inhibits the reaction [the compound results in decreased superoxide dismutase activity], in Spleen, Lymphocytes, Cells, Cultured (PMID 25035189)
- [the compound results in increased abundance of Cadmium] which affects zinc ion homeostasis, in Embryo, Nonmammalian, Egg Yolk (PMID 35753640)
- [[the compound results in increased abundance of Cadmium] which affects zinc ion homeostasis] which results in decreased abundance of Zinc, in Embryo, Nonmammalian, Egg Yolk (PMID 35753640)

Compound: Cadmium Chloride (MeSH D019256)
